Regulator: PKNOX1
Type: protein
Organism: Homo sapiens
Identifier: P55347
Protein name: Homeobox protein PKNOX1

Targets:
PKNOX1 up-regulates the activity of HOXA1 by binding. PMID 9582372
PKNOX1 up-regulates the activity of HOXB1 by binding. PMID 9482740
PKNOX1 up-regulates the activity of PBX1 by binding. PMID 9482740
PKNOX1 increases the expression of PTPN6 by transcriptional regulation (indirect). PMID 20864515
PKNOX1 increases the expression of SYP by transcriptional regulation (indirect). PMID 20864515